One subsystem of Curated model of A. baumannii ATCC 19606 (BioModels MODEL2406250008), a genome-scale metabolic model of Acinetobacter baumannii ATCC 19606 = CIP 70.34 = JCM 6841: 1 reaction and 1 gene.

1. D-glyceraldehyde 3-phosphate:NADP+ oxidoreductase, EC 1.2.1.9
   H2O + NADP+ + D-Glyceraldehyde 3-phosphate => NADPH + H+ + 3-Phospho-D-glycerate  (cytoplasm)
   Genes: PROKKA_00629

Subsystem: Glycolysis / Gluconeogenesis; rn00030 Pentose phosphate pathway; rn01100 Metabolic pathways; rn01120 Microbial metabolism in diverse environments; rn01200 Carbon metabolism